Ortholog: insulin-like growth factor-binding protein 2
KEGG ortholog K23575
Symbol: IGFBP2

Functional classification
- KEGG Orthology (KO) > Brite Hierarchies > Protein families: genetic information processing > Membrane trafficking
- Membrane trafficking > Endocytosis > Others > Insulin-like growth factor-binding proteins

Genes in model organisms
- Homo sapiens (human): IGFBP2
- Mus musculus (house mouse): Igfbp2
- Rattus norvegicus (rat): Igfbp2
- Danio rerio (zebrafish): igfbp2a, igfbp2b

Cross-references
- GO: 0005520

References
- Binkert C et al. Cloning, sequence analysis and expression of a cDNA encoding a novel insulin-like growth factor binding protein (IGFBP-2). EMBO J 8:2497-502 (1989) PMID:2479552
